Chitin-NAc-2-deoxy-2-amino-D-gluconate (cpd36324) in ModelSEED biochemistry

formula C32H52N4O22R, charge -1; SMILES *O[C@H]1[C@H](O)[C@@H](NC(C)=O)[C@H](O[C@H]2[C@H](O)[C@@H](NC(C)=O)[C@H](O[C@H]3[C@H](O)[C@@H](NC(C)=O)[C@H](O[C@@H]([C@H](O)[C@@H](NC(C)=O)C(=O)[O-])[C@H](O)CO)O[C@@H]3CO)O[C@@H]2CO)O[C@@H]1CO

Synonyms: [(1->4)-beta-N-acetyl-D-glucosaminyl]n-(1->4)-N-acetyl-2-deoxy-2-amino-D-gluconate

MetaCyc Chitin-NAc-2-deoxy-2-amino-D-gluconate

Formed in:
- H2O + Chitin-NAc-D-glucono-1-5-lactone <=> H+ + Chitin-NAc-2-deoxy-2-amino-D-gluconate (rxn44818)
Consumed in:
- H2O + Chitin-NAc-2-deoxy-2-amino-D-gluconate <=> N-Acetyl-D-glucosaminate + Chitobiose (rxn45004)